Cysteine metabolism in Clostridium acetobutylicum ATCC 824
Subsystem of OptFlux repository model iCAC490, a genome-scale metabolic model of Clostridium acetobutylicum ATCC 824. It holds 3 reactions and 3 genes.

1. acetyl-CoA:L-serine O-acetyltransferase (R00586), EC 2.3.1.30
   Acetyl-CoA + L-Serine → CoA + O-Acetyl-L-serine  (cytoplasm)
   Genes: CAC0687

2. O3-acetyl-L-serine:hydrogen-sulfide (R00897), EC 2.5.1.47, 2.5.1.65
   Hydrogen sulfide + O-Acetyl-L-serine → Acetate + 0.31 H+ + L-Cysteine  (cytoplasm)
   Genes: CAC0931|CAC2235

3. L-Cysteine hydrogen-sulfide-lyase (deaminating pyruvate-forming) (R00782), EC 4.4.1.1, 4.4.1.8
   H2O + 0.3 H+ + L-Cysteine → NH3 + Pyruvate + Hydrogen sulfide  (cytoplasm)
   Genes: CAC0391